A compound

Properties
- Formula: C4H9N3O3
- Exact mass: 147.0644
- Mol weight: 147.13

This compound is L-Albizziine.
KEGG compound C08264
Also called: Albizziin; L-2-Amino-3-ureidopropionic acid

Cross-references
- CAS: 1483-07-4
- PubChem: 10463
- ChEBI: 185775 6173
- KNApSAcK: C00001335
- J-GLOBAL: J14.389H
